Caption: The fMet-mediated protein synthesis and fMet/N-end rule pathway in eukaryotes. In the stationary phase or upon starvation for nutrients, stress-activated kinase Gcn2 increases the cytosolic retention of mitochondrial formyltransferase (Fmt1) and also partly, its activity. As a result, Fmt1 augments the fMet-tRNAi in the cytosol and subsequently upregulates Nt-formylated proteins. These Nt-formylated proteins are important for the survival of cells against specific stresses and are destroyed in a proteasome-dependent manner through polyubiquitylation by Psh1 E3 ubiquitin ligase targeting the N-terminal fMet residues of Nt-formylated proteins.
Paper: N-terminal formylmethionine as a novel initiator and N-degron of eukaryotic proteins. Jeong-Mok Kim. BMB Rep. 2019 Mar;52(3):163-164. PMC6476482, F1
Pathway figure: The fMet-mediated protein synthesis and fMet/N-end rule pathway in eukaryotes
